cupric acetate
Oryctolagus cuniculus, Comparative Toxicogenomics Database, MeSH C015092

Cupric acetate results in increased expression of mRNA:
- SOD1 (PMID 16045547)
